RELA proto-oncogene, NF-kB subunit
Class: protein
Family: NF-kappa B TF proteins
Genes: human RELA; mouse Rela; rat Rela

Ligands:
RelA inhibitor A55 (inhibitor, binding; pKd 5.5; human; PMID 33266352)
compound 11 [PMID: 30694059] (inhibitor, inhibition; pIC50 5.1; mouse; PMID 30694059)